A compound

## Properties
Formula: C4H8O5
Exact mass: 136.0372
Mol weight: 136.10

## Reactions
ATP + this compound <=> ADP + 4-Phospho-D-erythronate (R11803, EC 2.7.1.220)

Name of this compound: D-Erythronate
KEGG compound C21593
Also called: (2R,3R)-2,3,4-Trihydroxybutanoate

## Cross-references
PubChem: 350078221
PDB-CCD: EAX[PDBj]
